ANO8
Organism: Homo sapiens
Identifier: Q9HCE9
Protein name: Anoctamin-8

Regulation collected from pathway and interaction resources:
- FOXP3 (Forkhead box protein P3) regulates transcription of ANO8 [HTRIdb; PMID 20554955]
- Binding partners, no direction known: COQ9 [HPRD, SPIKE; PMID 16169070]

Intercellular roles and location: intracellular, plasma membrane, transmembrane